Pathway figure: This figure depicts some of the targets of melatonin to prevent apoptosis in normal cells
Paper: Advances in Characterizing Recently-Identified Molecular Actions of Melatonin: Clinical Implications. Russel J. Reiter, et al. Approaching Complex Diseases. 2020;2:301-341. PMC7164543, Fig. 4

Caption: This figure depicts some of the targets of melatonin to prevent apoptosis in normal cells. Three major action pathways have been described: through its membrane receptors MT1 and MT2, as a direct antioxidant and/or promoting ubiquitination. The first two act by performance optimization of essential organelles such as the endoplasmic reticulum and the unfolded protein response (UPR) and improving the mitochondrial physiology. The third one leads to protein destruction through the proteasome. In a potential minor pathway, melatonin directly acts on molecules involved in apoptosis, such as calpains and calpastatins that regulate apoptosis due to its action on caspases, or on proteins located in the mitochondria, favoring an increase of mitochondrial efficiency and reducing free radicals production
